Organism: Bos taurus

Pathways
De Novo Triacylglycerol Biosynthesis TG(14:1(9Z)/22:2(13Z,16Z)/22:5(4Z,7Z,10Z,13Z,16Z)) (SMP0073467); De Novo Triacylglycerol Biosynthesis TG(14:1(9Z)/22:2(13Z,16Z)/22:5(7Z,10Z,13Z,16Z,19Z)) (SMP0073468); De Novo Triacylglycerol Biosynthesis TG(14:1(9Z)/22:2(13Z,16Z)/22:6(4Z,7Z,10Z,13Z,16Z,19Z)) (SMP0073469); De Novo Triacylglycerol Biosynthesis TG(14:1(9Z)/22:2(13Z,16Z)/24:0) (SMP0073470); De Novo Triacylglycerol Biosynthesis TG(14:1(9Z)/22:2(13Z,16Z)/24:1(15Z)) (SMP0073471); De Novo Triacylglycerol Biosynthesis TG(14:1(9Z)/22:4(7Z,10Z,13Z,16Z)/22:4(7Z,10Z,13Z,16Z)) (SMP0073472); De Novo Triacylglycerol Biosynthesis TG(14:1(9Z)/22:4(7Z,10Z,13Z,16Z)/22:5(4Z,7Z,10Z,13Z,16Z)) (SMP0073473); De Novo Triacylglycerol Biosynthesis TG(14:1(9Z)/22:4(7Z,10Z,13Z,16Z)/22:5(7Z,10Z,13Z,16Z,19Z)) (SMP0073474); De Novo Triacylglycerol Biosynthesis TG(14:1(9Z)/22:4(7Z,10Z,13Z,16Z)/22:6(4Z,7Z,10Z,13Z,16Z,19Z)) (SMP0073475); De Novo Triacylglycerol Biosynthesis TG(14:1(9Z)/22:4(7Z,10Z,13Z,16Z)/24:0) (SMP0073476); De Novo Triacylglycerol Biosynthesis TG(14:1(9Z)/22:4(7Z,10Z,13Z,16Z)/24:1(15Z)) (SMP0073477); De Novo Triacylglycerol Biosynthesis TG(14:1(9Z)/22:5(4Z,7Z,10Z,13Z,16Z)/22:5(4Z,7Z,10Z,13Z,16Z)) (SMP0073478); De Novo Triacylglycerol Biosynthesis TG(14:1(9Z)/22:5(4Z,7Z,10Z,13Z,16Z)/22:5(7Z,10Z,13Z,16Z,19Z)) (SMP0073479); De Novo Triacylglycerol Biosynthesis TG(14:1(9Z)/22:5(4Z,7Z,10Z,13Z,16Z)/22:6(4Z,7Z,10Z,13Z,16Z,19Z)) (SMP0073480); De Novo Triacylglycerol Biosynthesis TG(14:1(9Z)/22:5(4Z,7Z,10Z,13Z,16Z)/24:0) (SMP0073481); De Novo Triacylglycerol Biosynthesis TG(14:1(9Z)/22:5(4Z,7Z,10Z,13Z,16Z)/24:1(15Z)) (SMP0073482); De Novo Triacylglycerol Biosynthesis TG(14:1(9Z)/22:5(7Z,10Z,13Z,16Z,19Z)/22:5(7Z,10Z,13Z,16Z,19Z)) (SMP0073483); De Novo Triacylglycerol Biosynthesis TG(14:1(9Z)/22:5(7Z,10Z,13Z,16Z,19Z)/22:6(4Z,7Z,10Z,13Z,16Z,19Z)) (SMP0073484); De Novo Triacylglycerol Biosynthesis TG(14:1(9Z)/22:5(7Z,10Z,13Z,16Z,19Z)/24:0) (SMP0073485); De Novo Triacylglycerol Biosynthesis TG(14:1(9Z)/22:5(7Z,10Z,13Z,16Z,19Z)/24:1(15Z)) (SMP0073486); De Novo Triacylglycerol Biosynthesis TG(14:1(9Z)/22:6(4Z,7Z,10Z,13Z,16Z,19Z)/22:6(4Z,7Z,10Z,13Z,16Z,19Z)) (SMP0073487); De Novo Triacylglycerol Biosynthesis TG(14:1(9Z)/22:6(4Z,7Z,10Z,13Z,16Z,19Z)/24:0) (SMP0073488); De Novo Triacylglycerol Biosynthesis TG(14:1(9Z)/22:6(4Z,7Z,10Z,13Z,16Z,19Z)/24:1(15Z)) (SMP0073489); De Novo Triacylglycerol Biosynthesis TG(14:1(9Z)/24:0/24:0) (SMP0073490); De Novo Triacylglycerol Biosynthesis TG(14:1(9Z)/24:0/24:1(15Z)) (SMP0073491); De Novo Triacylglycerol Biosynthesis TG(14:1(9Z)/24:1(15Z)/24:1(15Z)) (SMP0073492); De Novo Triacylglycerol Biosynthesis TG(15:0/15:0/15:0) (SMP0073493); De Novo Triacylglycerol Biosynthesis TG(15:0/15:0/16:0) (SMP0073494); De Novo Triacylglycerol Biosynthesis TG(15:0/15:0/16:1(9Z)) (SMP0073495); De Novo Triacylglycerol Biosynthesis TG(15:0/15:0/18:0) (SMP0073496); De Novo Triacylglycerol Biosynthesis TG(15:0/15:0/18:1(11Z)) (SMP0073497); De Novo Triacylglycerol Biosynthesis TG(15:0/15:0/18:1(9Z)) (SMP0073498); De Novo Triacylglycerol Biosynthesis TG(15:0/15:0/18:2(9Z,12Z)) (SMP0073499); De Novo Triacylglycerol Biosynthesis TG(15:0/15:0/18:3(6Z,9Z,12Z)) (SMP0073500); De Novo Triacylglycerol Biosynthesis TG(15:0/15:0/18:3(9Z,12Z,15Z)) (SMP0073501); De Novo Triacylglycerol Biosynthesis TG(15:0/15:0/18:4(6Z,9Z,12Z,15Z)) (SMP0073502); De Novo Triacylglycerol Biosynthesis TG(15:0/15:0/20:0) (SMP0073503); De Novo Triacylglycerol Biosynthesis TG(15:0/15:0/20:1(11Z)) (SMP0073504); De Novo Triacylglycerol Biosynthesis TG(15:0/15:0/20:2(11Z,14Z)) (SMP0073505); De Novo Triacylglycerol Biosynthesis TG(15:0/15:0/20:3(5Z,8Z,11Z)) (SMP0073506); De Novo Triacylglycerol Biosynthesis TG(15:0/15:0/20:3(8Z,11Z,14Z)) (SMP0073507); De Novo Triacylglycerol Biosynthesis TG(15:0/15:0/20:4(5Z,8Z,11Z,14Z)) (SMP0073508); De Novo Triacylglycerol Biosynthesis TG(15:0/15:0/20:4(8Z,11Z,14Z,17Z)) (SMP0073509); De Novo Triacylglycerol Biosynthesis TG(15:0/15:0/20:5(5Z,8Z,11Z,14Z,17Z)) (SMP0073510); De Novo Triacylglycerol Biosynthesis TG(15:0/15:0/22:0) (SMP0073511); De Novo Triacylglycerol Biosynthesis TG(15:0/15:0/22:1(13Z)) (SMP0073512); De Novo Triacylglycerol Biosynthesis TG(15:0/15:0/22:2(13Z,16Z)) (SMP0073513); De Novo Triacylglycerol Biosynthesis TG(15:0/15:0/22:4(7Z,10Z,13Z,16Z)) (SMP0073514); De Novo Triacylglycerol Biosynthesis TG(15:0/15:0/22:5(4Z,7Z,10Z,13Z,16Z)) (SMP0073515); De Novo Triacylglycerol Biosynthesis TG(15:0/15:0/22:5(7Z,10Z,13Z,16Z,19Z)) (SMP0073516); De Novo Triacylglycerol Biosynthesis TG(15:0/15:0/22:6(4Z,7Z,10Z,13Z,16Z,19Z)) (SMP0073517); De Novo Triacylglycerol Biosynthesis TG(15:0/15:0/24:0) (SMP0073518); De Novo Triacylglycerol Biosynthesis TG(15:0/15:0/24:1(15Z)) (SMP0073519); De Novo Triacylglycerol Biosynthesis TG(15:0/16:0/16:0) (SMP0073520); De Novo Triacylglycerol Biosynthesis TG(15:0/16:0/16:1(9Z)) (SMP0073521); De Novo Triacylglycerol Biosynthesis TG(15:0/16:0/18:0) (SMP0073522); De Novo Triacylglycerol Biosynthesis TG(15:0/16:0/18:1(11Z)) (SMP0073523); De Novo Triacylglycerol Biosynthesis TG(15:0/16:0/18:1(9Z)) (SMP0073524); De Novo Triacylglycerol Biosynthesis TG(15:0/16:0/18:2(9Z,12Z)) (SMP0073525); De Novo Triacylglycerol Biosynthesis TG(15:0/16:0/18:3(6Z,9Z,12Z)) (SMP0073526); De Novo Triacylglycerol Biosynthesis TG(15:0/16:0/18:3(9Z,12Z,15Z)) (SMP0073527); De Novo Triacylglycerol Biosynthesis TG(15:0/16:0/18:4(6Z,9Z,12Z,15Z)) (SMP0073528); De Novo Triacylglycerol Biosynthesis TG(15:0/16:0/20:0) (SMP0073529); De Novo Triacylglycerol Biosynthesis TG(15:0/16:0/20:1(11Z)) (SMP0073530); De Novo Triacylglycerol Biosynthesis TG(15:0/16:0/20:2(11Z,14Z)) (SMP0073531); De Novo Triacylglycerol Biosynthesis TG(15:0/16:0/20:3(5Z,8Z,11Z)) (SMP0073532); De Novo Triacylglycerol Biosynthesis TG(15:0/16:0/20:3(8Z,11Z,14Z)) (SMP0073533); De Novo Triacylglycerol Biosynthesis TG(15:0/16:0/20:4(5Z,8Z,11Z,14Z)) (SMP0073534); De Novo Triacylglycerol Biosynthesis TG(15:0/16:0/20:4(8Z,11Z,14Z,17Z)) (SMP0073535); De Novo Triacylglycerol Biosynthesis TG(15:0/16:0/20:5(5Z,8Z,11Z,14Z,17Z)) (SMP0073536); De Novo Triacylglycerol Biosynthesis TG(15:0/16:0/22:0) (SMP0073537); De Novo Triacylglycerol Biosynthesis TG(15:0/16:0/22:1(13Z)) (SMP0073538); De Novo Triacylglycerol Biosynthesis TG(15:0/16:0/22:2(13Z,16Z)) (SMP0073539); De Novo Triacylglycerol Biosynthesis TG(15:0/16:0/22:4(7Z,10Z,13Z,16Z)) (SMP0073540); De Novo Triacylglycerol Biosynthesis TG(15:0/16:0/22:5(4Z,7Z,10Z,13Z,16Z)) (SMP0073541); De Novo Triacylglycerol Biosynthesis TG(15:0/16:0/22:5(7Z,10Z,13Z,16Z,19Z)) (SMP0073542); De Novo Triacylglycerol Biosynthesis TG(15:0/16:0/22:6(4Z,7Z,10Z,13Z,16Z,19Z)) (SMP0073543); De Novo Triacylglycerol Biosynthesis TG(15:0/16:0/24:0) (SMP0073544); De Novo Triacylglycerol Biosynthesis TG(15:0/16:0/24:1(15Z)) (SMP0073545); De Novo Triacylglycerol Biosynthesis TG(15:0/16:1(9Z)/16:1(9Z)) (SMP0073546); De Novo Triacylglycerol Biosynthesis TG(15:0/16:1(9Z)/18:0) (SMP0073547); De Novo Triacylglycerol Biosynthesis TG(15:0/16:1(9Z)/18:1(11Z)) (SMP0073548); De Novo Triacylglycerol Biosynthesis TG(15:0/16:1(9Z)/18:1(9Z)) (SMP0073549); De Novo Triacylglycerol Biosynthesis TG(15:0/16:1(9Z)/18:2(9Z,12Z)) (SMP0073550); De Novo Triacylglycerol Biosynthesis TG(15:0/16:1(9Z)/18:3(6Z,9Z,12Z)) (SMP0073551); De Novo Triacylglycerol Biosynthesis TG(15:0/16:1(9Z)/18:3(9Z,12Z,15Z)) (SMP0073552); De Novo Triacylglycerol Biosynthesis TG(15:0/16:1(9Z)/18:4(6Z,9Z,12Z,15Z)) (SMP0073553); De Novo Triacylglycerol Biosynthesis TG(15:0/16:1(9Z)/20:0) (SMP0073554); De Novo Triacylglycerol Biosynthesis TG(15:0/16:1(9Z)/20:1(11Z)) (SMP0073555); De Novo Triacylglycerol Biosynthesis TG(15:0/16:1(9Z)/20:2(11Z,14Z)) (SMP0073556); De Novo Triacylglycerol Biosynthesis TG(15:0/16:1(9Z)/20:3(5Z,8Z,11Z)) (SMP0073557); De Novo Triacylglycerol Biosynthesis TG(15:0/16:1(9Z)/20:3(8Z,11Z,14Z)) (SMP0073558); De Novo Triacylglycerol Biosynthesis TG(15:0/16:1(9Z)/20:4(5Z,8Z,11Z,14Z)) (SMP0073559); De Novo Triacylglycerol Biosynthesis TG(15:0/16:1(9Z)/20:4(8Z,11Z,14Z,17Z)) (SMP0073560); De Novo Triacylglycerol Biosynthesis TG(15:0/16:1(9Z)/20:5(5Z,8Z,11Z,14Z,17Z)) (SMP0073561); De Novo Triacylglycerol Biosynthesis TG(15:0/16:1(9Z)/22:0) (SMP0073562); De Novo Triacylglycerol Biosynthesis TG(15:0/16:1(9Z)/22:1(13Z)) (SMP0073563); De Novo Triacylglycerol Biosynthesis TG(15:0/16:1(9Z)/22:2(13Z,16Z)) (SMP0073564); De Novo Triacylglycerol Biosynthesis TG(15:0/16:1(9Z)/22:4(7Z,10Z,13Z,16Z)) (SMP0073565); De Novo Triacylglycerol Biosynthesis TG(15:0/16:1(9Z)/22:5(4Z,7Z,10Z,13Z,16Z)) (SMP0073566); De Novo Triacylglycerol Biosynthesis TG(15:0/16:1(9Z)/22:5(7Z,10Z,13Z,16Z,19Z)) (SMP0073567); De Novo Triacylglycerol Biosynthesis TG(15:0/16:1(9Z)/22:6(4Z,7Z,10Z,13Z,16Z,19Z)) (SMP0073568); De Novo Triacylglycerol Biosynthesis TG(15:0/16:1(9Z)/24:0) (SMP0073569); De Novo Triacylglycerol Biosynthesis TG(15:0/16:1(9Z)/24:1(15Z)) (SMP0073570); De Novo Triacylglycerol Biosynthesis TG(15:0/18:0/18:0) (SMP0073571); De Novo Triacylglycerol Biosynthesis TG(15:0/18:0/18:1(11Z)) (SMP0073572); De Novo Triacylglycerol Biosynthesis TG(15:0/18:0/18:1(9Z)) (SMP0073573); De Novo Triacylglycerol Biosynthesis TG(15:0/18:0/18:2(9Z,12Z)) (SMP0073574); De Novo Triacylglycerol Biosynthesis TG(15:0/18:0/18:3(6Z,9Z,12Z)) (SMP0073575); De Novo Triacylglycerol Biosynthesis TG(15:0/18:0/18:3(9Z,12Z,15Z)) (SMP0073576); De Novo Triacylglycerol Biosynthesis TG(15:0/18:0/18:4(6Z,9Z,12Z,15Z)) (SMP0073577); De Novo Triacylglycerol Biosynthesis TG(15:0/18:0/20:0) (SMP0073578); De Novo Triacylglycerol Biosynthesis TG(15:0/18:0/20:1(11Z)) (SMP0073579); De Novo Triacylglycerol Biosynthesis TG(15:0/18:0/20:2(11Z,14Z)) (SMP0073580); De Novo Triacylglycerol Biosynthesis TG(15:0/18:0/20:3(5Z,8Z,11Z)) (SMP0073581); De Novo Triacylglycerol Biosynthesis TG(15:0/18:0/20:3(8Z,11Z,14Z)) (SMP0073582); De Novo Triacylglycerol Biosynthesis TG(15:0/18:0/20:4(5Z,8Z,11Z,14Z)) (SMP0073583); De Novo Triacylglycerol Biosynthesis TG(15:0/18:0/20:4(8Z,11Z,14Z,17Z)) (SMP0073584); De Novo Triacylglycerol Biosynthesis TG(15:0/18:0/20:5(5Z,8Z,11Z,14Z,17Z)) (SMP0073585); De Novo Triacylglycerol Biosynthesis TG(15:0/18:0/22:0) (SMP0073586); De Novo Triacylglycerol Biosynthesis TG(15:0/18:0/22:1(13Z)) (SMP0073587); De Novo Triacylglycerol Biosynthesis TG(15:0/18:0/22:2(13Z,16Z)) (SMP0073588); De Novo Triacylglycerol Biosynthesis TG(15:0/18:0/22:4(7Z,10Z,13Z,16Z)) (SMP0073589); De Novo Triacylglycerol Biosynthesis TG(15:0/18:0/22:5(4Z,7Z,10Z,13Z,16Z)) (SMP0073590); De Novo Triacylglycerol Biosynthesis TG(15:0/18:0/22:5(7Z,10Z,13Z,16Z,19Z)) (SMP0073591); De Novo Triacylglycerol Biosynthesis TG(15:0/18:0/22:6(4Z,7Z,10Z,13Z,16Z,19Z)) (SMP0073592); De Novo Triacylglycerol Biosynthesis TG(15:0/18:0/24:0) (SMP0073593); De Novo Triacylglycerol Biosynthesis TG(15:0/18:0/24:1(15Z)) (SMP0073594); De Novo Triacylglycerol Biosynthesis TG(15:0/18:1(11Z)/18:1(11Z)) (SMP0073595); De Novo Triacylglycerol Biosynthesis TG(15:0/18:1(11Z)/18:1(9Z)) (SMP0073596); De Novo Triacylglycerol Biosynthesis TG(15:0/18:1(11Z)/18:2(9Z,12Z)) (SMP0073597); De Novo Triacylglycerol Biosynthesis TG(15:0/18:1(11Z)/18:3(6Z,9Z,12Z)) (SMP0073598); De Novo Triacylglycerol Biosynthesis TG(15:0/18:1(11Z)/18:3(9Z,12Z,15Z)) (SMP0073599); De Novo Triacylglycerol Biosynthesis TG(15:0/18:1(11Z)/18:4(6Z,9Z,12Z,15Z)) (SMP0073600); De Novo Triacylglycerol Biosynthesis TG(15:0/18:1(11Z)/20:0) (SMP0073601); De Novo Triacylglycerol Biosynthesis TG(15:0/18:1(11Z)/20:1(11Z)) (SMP0073602); De Novo Triacylglycerol Biosynthesis TG(15:0/18:1(11Z)/20:2(11Z,14Z)) (SMP0073603); De Novo Triacylglycerol Biosynthesis TG(15:0/18:1(11Z)/20:3(5Z,8Z,11Z)) (SMP0073604); De Novo Triacylglycerol Biosynthesis TG(15:0/18:1(11Z)/20:3(8Z,11Z,14Z)) (SMP0073605); De Novo Triacylglycerol Biosynthesis TG(15:0/18:1(11Z)/20:4(5Z,8Z,11Z,14Z)) (SMP0073606); De Novo Triacylglycerol Biosynthesis TG(15:0/18:1(11Z)/20:4(8Z,11Z,14Z,17Z)) (SMP0073607); De Novo Triacylglycerol Biosynthesis TG(15:0/18:1(11Z)/20:5(5Z,8Z,11Z,14Z,17Z)) (SMP0073608); De Novo Triacylglycerol Biosynthesis TG(15:0/18:1(11Z)/22:0) (SMP0073609); De Novo Triacylglycerol Biosynthesis TG(15:0/18:1(11Z)/22:1(13Z)) (SMP0073610); De Novo Triacylglycerol Biosynthesis TG(15:0/18:1(11Z)/22:2(13Z,16Z)) (SMP0073611); De Novo Triacylglycerol Biosynthesis TG(15:0/18:1(11Z)/22:4(7Z,10Z,13Z,16Z)) (SMP0073612); De Novo Triacylglycerol Biosynthesis TG(15:0/18:1(11Z)/22:5(4Z,7Z,10Z,13Z,16Z)) (SMP0073613); De Novo Triacylglycerol Biosynthesis TG(15:0/18:1(11Z)/22:5(7Z,10Z,13Z,16Z,19Z)) (SMP0073614); De Novo Triacylglycerol Biosynthesis TG(15:0/18:1(11Z)/22:6(4Z,7Z,10Z,13Z,16Z,19Z)) (SMP0073615); De Novo Triacylglycerol Biosynthesis TG(15:0/18:1(11Z)/24:0) (SMP0073616); De Novo Triacylglycerol Biosynthesis TG(15:0/18:1(11Z)/24:1(15Z)) (SMP0073617); De Novo Triacylglycerol Biosynthesis TG(15:0/18:1(9Z)/18:1(9Z)) (SMP0073618); De Novo Triacylglycerol Biosynthesis TG(15:0/18:1(9Z)/18:2(9Z,12Z)) (SMP0073619); De Novo Triacylglycerol Biosynthesis TG(15:0/18:1(9Z)/18:3(6Z,9Z,12Z)) (SMP0073620); De Novo Triacylglycerol Biosynthesis TG(15:0/18:1(9Z)/18:3(9Z,12Z,15Z)) (SMP0073621); De Novo Triacylglycerol Biosynthesis TG(15:0/18:1(9Z)/18:4(6Z,9Z,12Z,15Z)) (SMP0073622); De Novo Triacylglycerol Biosynthesis TG(15:0/18:1(9Z)/20:0) (SMP0073623); De Novo Triacylglycerol Biosynthesis TG(15:0/18:1(9Z)/20:1(11Z)) (SMP0073624); De Novo Triacylglycerol Biosynthesis TG(15:0/18:1(9Z)/20:2(11Z,14Z)) (SMP0073625); De Novo Triacylglycerol Biosynthesis TG(15:0/18:1(9Z)/20:3(5Z,8Z,11Z)) (SMP0073626); De Novo Triacylglycerol Biosynthesis TG(15:0/18:1(9Z)/20:3(8Z,11Z,14Z)) (SMP0073627); De Novo Triacylglycerol Biosynthesis TG(15:0/18:1(9Z)/20:4(5Z,8Z,11Z,14Z)) (SMP0073628); De Novo Triacylglycerol Biosynthesis TG(15:0/18:1(9Z)/20:4(8Z,11Z,14Z,17Z)) (SMP0073629); De Novo Triacylglycerol Biosynthesis TG(15:0/18:1(9Z)/20:5(5Z,8Z,11Z,14Z,17Z)) (SMP0073630); De Novo Triacylglycerol Biosynthesis TG(15:0/18:1(9Z)/22:0) (SMP0073631); De Novo Triacylglycerol Biosynthesis TG(15:0/18:1(9Z)/22:1(13Z)) (SMP0073632); De Novo Triacylglycerol Biosynthesis TG(15:0/18:1(9Z)/22:2(13Z,16Z)) (SMP0073633); De Novo Triacylglycerol Biosynthesis TG(15:0/18:1(9Z)/22:4(7Z,10Z,13Z,16Z)) (SMP0073634); De Novo Triacylglycerol Biosynthesis TG(15:0/18:1(9Z)/22:5(4Z,7Z,10Z,13Z,16Z)) (SMP0073635); De Novo Triacylglycerol Biosynthesis TG(15:0/18:1(9Z)/22:5(7Z,10Z,13Z,16Z,19Z)) (SMP0073636); De Novo Triacylglycerol Biosynthesis TG(15:0/18:1(9Z)/22:6(4Z,7Z,10Z,13Z,16Z,19Z)) (SMP0073637); De Novo Triacylglycerol Biosynthesis TG(15:0/18:1(9Z)/24:0) (SMP0073638); De Novo Triacylglycerol Biosynthesis TG(15:0/18:1(9Z)/24:1(15Z)) (SMP0073639); De Novo Triacylglycerol Biosynthesis TG(15:0/18:2(9Z,12Z)/18:2(9Z,12Z)) (SMP0073640); De Novo Triacylglycerol Biosynthesis TG(15:0/18:2(9Z,12Z)/18:3(6Z,9Z,12Z)) (SMP0073641); De Novo Triacylglycerol Biosynthesis TG(15:0/18:2(9Z,12Z)/18:3(9Z,12Z,15Z)) (SMP0073642); De Novo Triacylglycerol Biosynthesis TG(15:0/18:2(9Z,12Z)/18:4(6Z,9Z,12Z,15Z)) (SMP0073643); De Novo Triacylglycerol Biosynthesis TG(15:0/18:2(9Z,12Z)/20:0) (SMP0073644); De Novo Triacylglycerol Biosynthesis TG(15:0/18:2(9Z,12Z)/20:1(11Z)) (SMP0073645); De Novo Triacylglycerol Biosynthesis TG(15:0/18:2(9Z,12Z)/20:2(11Z,14Z)) (SMP0073646); De Novo Triacylglycerol Biosynthesis TG(15:0/18:2(9Z,12Z)/20:3(5Z,8Z,11Z)) (SMP0073647); De Novo Triacylglycerol Biosynthesis TG(15:0/18:2(9Z,12Z)/20:3(8Z,11Z,14Z)) (SMP0073648); De Novo Triacylglycerol Biosynthesis TG(15:0/18:2(9Z,12Z)/20:4(5Z,8Z,11Z,14Z)) (SMP0073649); De Novo Triacylglycerol Biosynthesis TG(15:0/18:2(9Z,12Z)/20:4(8Z,11Z,14Z,17Z)) (SMP0073650); De Novo Triacylglycerol Biosynthesis TG(15:0/18:2(9Z,12Z)/20:5(5Z,8Z,11Z,14Z,17Z)) (SMP0073651); De Novo Triacylglycerol Biosynthesis TG(15:0/18:2(9Z,12Z)/22:0) (SMP0073652); De Novo Triacylglycerol Biosynthesis TG(15:0/18:2(9Z,12Z)/22:1(13Z)) (SMP0073653); De Novo Triacylglycerol Biosynthesis TG(15:0/18:2(9Z,12Z)/22:2(13Z,16Z)) (SMP0073654); De Novo Triacylglycerol Biosynthesis TG(15:0/18:2(9Z,12Z)/22:4(7Z,10Z,13Z,16Z)) (SMP0073655); De Novo Triacylglycerol Biosynthesis TG(15:0/18:2(9Z,12Z)/22:5(4Z,7Z,10Z,13Z,16Z)) (SMP0073656); De Novo Triacylglycerol Biosynthesis TG(15:0/18:2(9Z,12Z)/22:5(7Z,10Z,13Z,16Z,19Z)) (SMP0073657); De Novo Triacylglycerol Biosynthesis TG(15:0/18:2(9Z,12Z)/22:6(4Z,7Z,10Z,13Z,16Z,19Z)) (SMP0073658); De Novo Triacylglycerol Biosynthesis TG(15:0/18:2(9Z,12Z)/24:0) (SMP0073659); De Novo Triacylglycerol Biosynthesis TG(15:0/18:2(9Z,12Z)/24:1(15Z)) (SMP0073660); De Novo Triacylglycerol Biosynthesis TG(15:0/18:3(6Z,9Z,12Z)/18:3(6Z,9Z,12Z)) (SMP0073661); De Novo Triacylglycerol Biosynthesis TG(15:0/18:3(6Z,9Z,12Z)/18:3(9Z,12Z,15Z)) (SMP0073662); De Novo Triacylglycerol Biosynthesis TG(15:0/18:3(6Z,9Z,12Z)/18:4(6Z,9Z,12Z,15Z)) (SMP0073663); De Novo Triacylglycerol Biosynthesis TG(15:0/18:3(6Z,9Z,12Z)/20:0) (SMP0073664); De Novo Triacylglycerol Biosynthesis TG(15:0/18:3(6Z,9Z,12Z)/20:1(11Z)) (SMP0073665); De Novo Triacylglycerol Biosynthesis TG(15:0/18:3(6Z,9Z,12Z)/20:2(11Z,14Z)) (SMP0073666); De Novo Triacylglycerol Biosynthesis TG(15:0/18:3(6Z,9Z,12Z)/20:3(5Z,8Z,11Z)) (SMP0073667); De Novo Triacylglycerol Biosynthesis TG(15:0/18:3(6Z,9Z,12Z)/20:3(8Z,11Z,14Z)) (SMP0073668); De Novo Triacylglycerol Biosynthesis TG(15:0/18:3(6Z,9Z,12Z)/20:4(5Z,8Z,11Z,14Z)) (SMP0073669); De Novo Triacylglycerol Biosynthesis TG(15:0/18:3(6Z,9Z,12Z)/20:4(8Z,11Z,14Z,17Z)) (SMP0073670); De Novo Triacylglycerol Biosynthesis TG(15:0/18:3(6Z,9Z,12Z)/20:5(5Z,8Z,11Z,14Z,17Z)) (SMP0073671); De Novo Triacylglycerol Biosynthesis TG(15:0/18:3(6Z,9Z,12Z)/22:0) (SMP0073672); De Novo Triacylglycerol Biosynthesis TG(15:0/18:3(6Z,9Z,12Z)/22:1(13Z)) (SMP0073673); De Novo Triacylglycerol Biosynthesis TG(15:0/18:3(6Z,9Z,12Z)/22:2(13Z,16Z)) (SMP0073674); De Novo Triacylglycerol Biosynthesis TG(15:0/18:3(6Z,9Z,12Z)/22:4(7Z,10Z,13Z,16Z)) (SMP0073675); De Novo Triacylglycerol Biosynthesis TG(15:0/18:3(6Z,9Z,12Z)/22:5(4Z,7Z,10Z,13Z,16Z)) (SMP0073676); De Novo Triacylglycerol Biosynthesis TG(15:0/18:3(6Z,9Z,12Z)/22:5(7Z,10Z,13Z,16Z,19Z)) (SMP0073677); De Novo Triacylglycerol Biosynthesis TG(15:0/18:3(6Z,9Z,12Z)/22:6(4Z,7Z,10Z,13Z,16Z,19Z)) (SMP0073678); De Novo Triacylglycerol Biosynthesis TG(15:0/18:3(6Z,9Z,12Z)/24:0) (SMP0073679); De Novo Triacylglycerol Biosynthesis TG(15:0/18:3(6Z,9Z,12Z)/24:1(15Z)) (SMP0073680); De Novo Triacylglycerol Biosynthesis TG(15:0/18:3(9Z,12Z,15Z)/18:3(9Z,12Z,15Z)) (SMP0073681); De Novo Triacylglycerol Biosynthesis TG(15:0/18:3(9Z,12Z,15Z)/18:4(6Z,9Z,12Z,15Z)) (SMP0073682); De Novo Triacylglycerol Biosynthesis TG(15:0/18:3(9Z,12Z,15Z)/20:0) (SMP0073683); De Novo Triacylglycerol Biosynthesis TG(15:0/18:3(9Z,12Z,15Z)/20:1(11Z)) (SMP0073684); De Novo Triacylglycerol Biosynthesis TG(15:0/18:3(9Z,12Z,15Z)/20:2(11Z,14Z)) (SMP0073685); De Novo Triacylglycerol Biosynthesis TG(15:0/18:3(9Z,12Z,15Z)/20:3(5Z,8Z,11Z)) (SMP0073686); De Novo Triacylglycerol Biosynthesis TG(15:0/18:3(9Z,12Z,15Z)/20:3(8Z,11Z,14Z)) (SMP0073687); De Novo Triacylglycerol Biosynthesis TG(15:0/18:3(9Z,12Z,15Z)/20:4(5Z,8Z,11Z,14Z)) (SMP0073688); De Novo Triacylglycerol Biosynthesis TG(15:0/18:3(9Z,12Z,15Z)/20:4(8Z,11Z,14Z,17Z)) (SMP0073689); De Novo Triacylglycerol Biosynthesis TG(15:0/18:3(9Z,12Z,15Z)/20:5(5Z,8Z,11Z,14Z,17Z)) (SMP0073690); De Novo Triacylglycerol Biosynthesis TG(15:0/18:3(9Z,12Z,15Z)/22:0) (SMP0073691); De Novo Triacylglycerol Biosynthesis TG(15:0/18:3(9Z,12Z,15Z)/22:1(13Z)) (SMP0073692); De Novo Triacylglycerol Biosynthesis TG(15:0/18:3(9Z,12Z,15Z)/22:2(13Z,16Z)) (SMP0073693); De Novo Triacylglycerol Biosynthesis TG(15:0/18:3(9Z,12Z,15Z)/22:4(7Z,10Z,13Z,16Z)) (SMP0073694); De Novo Triacylglycerol Biosynthesis TG(15:0/18:3(9Z,12Z,15Z)/22:5(4Z,7Z,10Z,13Z,16Z)) (SMP0073695); De Novo Triacylglycerol Biosynthesis TG(15:0/18:3(9Z,12Z,15Z)/22:5(7Z,10Z,13Z,16Z,19Z)) (SMP0073696); De Novo Triacylglycerol Biosynthesis TG(15:0/18:3(9Z,12Z,15Z)/22:6(4Z,7Z,10Z,13Z,16Z,19Z)) (SMP0073697); De Novo Triacylglycerol Biosynthesis TG(15:0/18:3(9Z,12Z,15Z)/24:0) (SMP0073698); De Novo Triacylglycerol Biosynthesis TG(15:0/18:3(9Z,12Z,15Z)/24:1(15Z)) (SMP0073699); De Novo Triacylglycerol Biosynthesis TG(15:0/18:4(6Z,9Z,12Z,15Z)/18:4(6Z,9Z,12Z,15Z)) (SMP0073700); De Novo Triacylglycerol Biosynthesis TG(15:0/18:4(6Z,9Z,12Z,15Z)/20:0) (SMP0073701); De Novo Triacylglycerol Biosynthesis TG(15:0/18:4(6Z,9Z,12Z,15Z)/20:1(11Z)) (SMP0073702); De Novo Triacylglycerol Biosynthesis TG(15:0/18:4(6Z,9Z,12Z,15Z)/20:2(11Z,14Z)) (SMP0073703); De Novo Triacylglycerol Biosynthesis TG(15:0/18:4(6Z,9Z,12Z,15Z)/20:3(5Z,8Z,11Z)) (SMP0073704); De Novo Triacylglycerol Biosynthesis TG(15:0/18:4(6Z,9Z,12Z,15Z)/20:3(8Z,11Z,14Z)) (SMP0073705); De Novo Triacylglycerol Biosynthesis TG(15:0/18:4(6Z,9Z,12Z,15Z)/20:4(5Z,8Z,11Z,14Z)) (SMP0073706); De Novo Triacylglycerol Biosynthesis TG(15:0/18:4(6Z,9Z,12Z,15Z)/20:4(8Z,11Z,14Z,17Z)) (SMP0073707); De Novo Triacylglycerol Biosynthesis TG(15:0/18:4(6Z,9Z,12Z,15Z)/20:5(5Z,8Z,11Z,14Z,17Z)) (SMP0073708); De Novo Triacylglycerol Biosynthesis TG(15:0/18:4(6Z,9Z,12Z,15Z)/22:0) (SMP0073709); De Novo Triacylglycerol Biosynthesis TG(15:0/18:4(6Z,9Z,12Z,15Z)/22:1(13Z)) (SMP0073710); De Novo Triacylglycerol Biosynthesis TG(15:0/18:4(6Z,9Z,12Z,15Z)/22:2(13Z,16Z)) (SMP0073711); De Novo Triacylglycerol Biosynthesis TG(15:0/18:4(6Z,9Z,12Z,15Z)/22:4(7Z,10Z,13Z,16Z)) (SMP0073712); De Novo Triacylglycerol Biosynthesis TG(15:0/18:4(6Z,9Z,12Z,15Z)/22:5(4Z,7Z,10Z,13Z,16Z)) (SMP0073713); De Novo Triacylglycerol Biosynthesis TG(15:0/18:4(6Z,9Z,12Z,15Z)/22:5(7Z,10Z,13Z,16Z,19Z)) (SMP0073714); De Novo Triacylglycerol Biosynthesis TG(15:0/18:4(6Z,9Z,12Z,15Z)/22:6(4Z,7Z,10Z,13Z,16Z,19Z)) (SMP0073715); De Novo Triacylglycerol Biosynthesis TG(15:0/18:4(6Z,9Z,12Z,15Z)/24:0) (SMP0073716); De Novo Triacylglycerol Biosynthesis TG(15:0/18:4(6Z,9Z,12Z,15Z)/24:1(15Z)) (SMP0073717); De Novo Triacylglycerol Biosynthesis TG(15:0/20:0/20:0) (SMP0073718); De Novo Triacylglycerol Biosynthesis TG(15:0/20:0/20:1(11Z)) (SMP0073719); De Novo Triacylglycerol Biosynthesis TG(15:0/20:0/20:2(11Z,14Z)) (SMP0073720); De Novo Triacylglycerol Biosynthesis TG(15:0/20:0/20:3(5Z,8Z,11Z)) (SMP0073721); De Novo Triacylglycerol Biosynthesis TG(15:0/20:0/20:3(8Z,11Z,14Z)) (SMP0073722); De Novo Triacylglycerol Biosynthesis TG(15:0/20:0/20:4(5Z,8Z,11Z,14Z)) (SMP0073723); De Novo Triacylglycerol Biosynthesis TG(15:0/20:0/20:4(8Z,11Z,14Z,17Z)) (SMP0073724); De Novo Triacylglycerol Biosynthesis TG(15:0/20:0/20:5(5Z,8Z,11Z,14Z,17Z)) (SMP0073725); De Novo Triacylglycerol Biosynthesis TG(15:0/20:0/22:0) (SMP0073726); De Novo Triacylglycerol Biosynthesis TG(15:0/20:0/22:1(13Z)) (SMP0073727); De Novo Triacylglycerol Biosynthesis TG(15:0/20:0/22:2(13Z,16Z)) (SMP0073728); De Novo Triacylglycerol Biosynthesis TG(15:0/20:0/22:4(7Z,10Z,13Z,16Z)) (SMP0073729); De Novo Triacylglycerol Biosynthesis TG(15:0/20:0/22:5(4Z,7Z,10Z,13Z,16Z)) (SMP0073730); De Novo Triacylglycerol Biosynthesis TG(15:0/20:0/22:5(7Z,10Z,13Z,16Z,19Z)) (SMP0073731); De Novo Triacylglycerol Biosynthesis TG(15:0/20:0/22:6(4Z,7Z,10Z,13Z,16Z,19Z)) (SMP0073732); De Novo Triacylglycerol Biosynthesis TG(15:0/20:0/24:0) (SMP0073733); De Novo Triacylglycerol Biosynthesis TG(15:0/20:0/24:1(15Z)) (SMP0073734); De Novo Triacylglycerol Biosynthesis TG(15:0/20:1(11Z)/20:1(11Z)) (SMP0073735); De Novo Triacylglycerol Biosynthesis TG(15:0/20:1(11Z)/20:2(11Z,14Z)) (SMP0073736); De Novo Triacylglycerol Biosynthesis TG(15:0/20:1(11Z)/20:3(5Z,8Z,11Z)) (SMP0073737); De Novo Triacylglycerol Biosynthesis TG(15:0/20:1(11Z)/20:3(8Z,11Z,14Z)) (SMP0073738); De Novo Triacylglycerol Biosynthesis TG(15:0/20:1(11Z)/20:4(5Z,8Z,11Z,14Z)) (SMP0073739); De Novo Triacylglycerol Biosynthesis TG(15:0/20:1(11Z)/20:4(8Z,11Z,14Z,17Z)) (SMP0073740); De Novo Triacylglycerol Biosynthesis TG(15:0/20:1(11Z)/20:5(5Z,8Z,11Z,14Z,17Z)) (SMP0073741); De Novo Triacylglycerol Biosynthesis TG(15:0/20:1(11Z)/22:0) (SMP0073742); De Novo Triacylglycerol Biosynthesis TG(15:0/20:1(11Z)/22:1(13Z)) (SMP0073743); De Novo Triacylglycerol Biosynthesis TG(15:0/20:1(11Z)/22:2(13Z,16Z)) (SMP0073744); De Novo Triacylglycerol Biosynthesis TG(15:0/20:1(11Z)/22:4(7Z,10Z,13Z,16Z)) (SMP0073745); De Novo Triacylglycerol Biosynthesis TG(15:0/20:1(11Z)/22:5(4Z,7Z,10Z,13Z,16Z)) (SMP0073746)

Protein: Dihydroxyacetone phosphate acyltransferase (gene GNPAT, UniProt A4IF87, BMDBP00212) (part 21 of 47)